Possible Homo sapiens genes, matched automatically to the figure's text: BECN1, ATM, HMGB1, CAV1, SHE, TFEB, C19orf12, MID1

Caption: Cross talk between induction of mitochondrial oxidative/nitrosative stress and autophagy. Oxidative insults, starvation, oxygen deprivation, and genotoxic stress inducers, among others, activate different upstream signaling pathways and signaling effectors such as DEPP, KAT5/c-PLA2, and the redox-sensitive kinase p66Shc that converge on mitochondria and trigger ROS and RNS production. Downstream signaling of mitochondrial stress-mediated autophagy induction occurs at different steps of the autophagy pathway. Transcriptional upregulation of Sqstm1, Becn1, and some Atg genes has been reported via oxidative stress-mediated phosphorylation of NF-κB and the induction of p38 MAPK and JNK. Autophagy induction has also been described by mTORC1 inhibition after ROS/RNS-mediated activation of ATM-AMPK, MAPK, and JNK1 pathways. Under ROS/RNS accumulation, HMGB1 and JNK1 promote the disruption of the inhibitory effect of Bcl-2 in BECN1, facilitating BECN1 translocation to mitochondria. BECN1 translocation and PI3KC3 complex assembly are also triggered by H2O2-mediated phosphorylation of caveolin 1 (Cav1). Mitochondrial ROS-mediated activation of the lysosomal Ca2+ channel mucolipin-1 triggers a Ca2+-mediated signaling pathway that upregulates some Atg and lysosomal genes. Mitochondrial H2O2 promotes autophagosome synthesis by a transient oxidative inhibition of ATG4 activity (as described in detail in ). Meanwhile, under certain conditions, mitochondrial stress has likewise been reported as an autophagy suppressor. ROS and RSN, as autophagy inhibitor mediators, have been associated to the S-nitrosylation of JNK1 and Bcl-2, the aggregation of the mitochondrial membrane protein C19orf12 in cytosol, and the activation of the Ca2+ channel regulatory protein MID1.
Paper: Recent Insights into the Mitochondrial Role in Autophagy and Its Regulation by Oxidative Stress. Vicente Roca-Agujetas, et al. Oxid Med Cell Longev. 2019;2019:3809308. PMC6875203, F3
Pathway figure: Cross talk between induction of mitochondrial oxidative/nitrosative stress and autophagy
